Pathway: carbamoyl phosphate degradation
Organism: Staphylococcus aureus (strain bovine RF122 / ET3-1)

Class: Metabolic intermediate metabolism

Sub-pathway: CO(2) and NH(3) from carbamoyl phosphate
Step 1 of 1: Carbamate kinase 1, gene arcC1 (SAB1034), UniProt Q2YXF2, EC 2.7.2.2
  hydrogencarbonate + NH4(+) + ATP = carbamoyl phosphate + ADP + H2O + H(+) [RHEA:10152]
  Location: Cytoplasm
Step 1 of 1: Carbamate kinase 2, gene arcC2 (SAB2507c), UniProt Q2YWH4, EC 2.7.2.2
  hydrogencarbonate + NH4(+) + ATP = carbamoyl phosphate + ADP + H2O + H(+) [RHEA:10152]
  Location: Cytoplasm
